RHEA:68100: D-iditol 2-dehydrogenase

Enzyme classification: EC 1.1.1.15, D-iditol 2-dehydrogenase
Equation: xylitol + NAD(+) = L-xylulose + NADH + H(+)
Left side:
- xylitol: CHEBI:17151; formula C5H12O5, charge 0; SMILES OC[C@@H](O)[C@H](O)[C@@H](O)CO
- NAD(+) [NAD(1−)]: CHEBI:57540; formula C21H26N7O14P2, charge -1; SMILES NC(=O)c1ccc[n+]([C@@H]2O[C@H](COP(=O)([O-])OP(=O)([O-])OC[C@H]3O[C@@H](n4cnc5c(N)ncnc54)[C@H](O)[C@@H]3O)[C@@H](O)[C@H]2O)c1
Right side:
- L-xylulose: CHEBI:17399; formula C5H10O5, charge 0; SMILES O=C(CO)[C@H](O)[C@@H](O)CO
- NADH [NADH(2−)]: CHEBI:57945; formula C21H27N7O14P2, charge -2; SMILES NC(=O)C1=CN([C@@H]2O[C@H](COP(=O)([O-])OP(=O)([O-])OC[C@H]3O[C@@H](n4cnc5c(N)ncnc54)[C@H](O)[C@@H]3O)[C@@H](O)[C@H]2O)C=CC1
- H(+) [hydron]: CHEBI:15378; formula H, charge 1; SMILES [H+]
Reaction SMILES (left to right): OC[C@@H](O)[C@H](O)[C@@H](O)CO.NC(=O)C1=CC=C[N+]([C@@H]2O[C@H](COP(=O)([O-])OP(=O)([O-])OC[C@H]3O[C@@H](N4C=NC5=C4N=CN=C5N)[C@H](O)[C@@H]3O)[C@@H](O)[C@H]2O)=C1>>O=C(CO)[C@H](O)[C@@H](O)CO.NC(=O)C1=CN([C@@H]2O[C@H](COP(=O)([O-])OP(=O)([O-])OC[C@H]3O[C@@H](N4C=NC5=C4N=CN=C5N)[C@H](O)[C@@H]3O)[C@@H](O)[C@H]2O)C=CC1.[H+]
Status: approved, chemically balanced.
Gene Ontology function: GO:0044105 L-xylulose reductase (NADH) activity
Cross-references: MetaCyc RXN-11825
Specific form of: a secondary alcohol + NAD(+) = a ketone + NADH + H(+) (RHEA:10740)

Enzymes curated in Swiss-Prot (1 proteins, 1 organisms):
- Ambrosiozyma monospora (Yeast) (Endomycopsis monosporus): ALX1, NADH-dependent L-xylulose reductase (Q70FD1; physiological direction left-to-right and right-to-left; experimental; PMID:14736891)

Literature: PMID:13373783, PMID:14736891
